Relations of Homo sapiens SLC4A1 in Comparative Toxicogenomics Database, through Pathway Commons
Gene-to-gene relations here were derived automatically, often by joining two papers through a shared chemical. They need not mean that one gene acts on the other.

SLC4A1 changes the state of NR3C1 [PMID 2298732, 32652143].
SLC4A1 has its expression controlled by PPARA [PMID 19710929].
SLC4A1 is affected by 4,4'-diisothiocyano-trans-stilbene-2,2'-disulfonic acid [PMID 2511191]; 4,4'-dinitrostilbene-2,2'-disulfonic acid [PMID 2511191]; CGP 52608 [PMID 28238834]; Glucose [PMID 28911973]; Niflumic acid [PMID 2511191]; Resveratrol [PMID 24526417]; all-trans-retinoic acid [PMID 23724009]; aristolochic acid A [PMID 33212167]; benzo[a]pyrene [PMID 27901495]; benzo[e]pyrene [PMID 30157460]; bis(2-ethylhexyl) phthalate [PMID 31163220]; copper(II) sulfate [PMID 19549813]; dipyridamole [PMID 2511191]; furans [PMID 28911973]; methapyrilene [PMID 30157460]; paracetamol [PMID 17585979, 26690555, 33387578]; pirinixic acid [PMID 19710929]; silicon dioxide [PMID 25895662]; tebuconazole [PMID 30458266]; tert-butyl hydroperoxide [PMID 15040847]; valproic acid [PMID 29154799].
SLC4A1 is in a complex with RORA.